Relations of Homo sapiens NUP210 in Comparative Toxicogenomics Database, through Pathway Commons
Gene-to-gene relations here were derived automatically, often by joining two papers through a shared chemical. They need not mean that one gene acts on the other.

NUP210 has its expression controlled by FGF2 [PMID 37664457]; NOG [PMID 27188386]; TGFB1 [PMID 30165855].
NUP210 is affected by (+)-catechin [PMID 24763279]; 17beta-estradiol [PMID 30165855, 31614463]; 4,4'-sulfonyldiphenol [PMID 31601247]; Aflatoxin B2 alpha [PMID 30157460]; Arsenic [PMID 18414638]; Enterolactone [PMID 19167446]; FR900359 [PMID 37730182]; Gold [PMID 28433809]; N(alpha)-methyl-L-tryptophan [PMID 31054353]; Resveratrol [PMID 19167446]; acrylamide [PMID 32763439]; aflatoxin B1 [PMID 27153756, 30157460]; aminoglutethimide [PMID 26102013]; benzo[a]pyrene [PMID 19770486, 20064835, 21569818, 27901495]; benzo[a]pyrene diol epoxide I [PMID 19150397]; benzo[e]pyrene [PMID 30157460]; bisphenol A [PMID 30903817]; butanal [PMID 26079696]; caffeine [PMID 35688186]; cisplatin [PMID 27594783]; copper(II) sulfate [PMID 19549813]; coumestrol [PMID 19167446]; cyclosporin A [PMID 25562108]; dicrotophos [PMID 28302478]; dorsomorphin [PMID 27188386].
NUP210 is affected by ivermectin [PMID 32959892]; methapyrilene [PMID 30157460]; methylmercury chloride [PMID 28001369]; nickel atom [PMID 24768652, 25583101]; nickel sulfate [PMID 22714537]; paracetamol [PMID 22230336]; phenylmercury acetate [PMID 26272509, 27188386]; poly(ethylene imine) [PMID 28433809]; potassium chromate [PMID 22714537]; quercetin [PMID 21632981]; ribonucleotide; sodium arsenite [PMID 22714537, 29301061, 29361514, 34032870]; temozolomide [PMID 31758290]; trichostatin A [PMID 15901671, 24935251, 26272509, 27188386]; triclosan [PMID 30510588]; urethane [PMID 28818685]; valproic acid [PMID 23179753, 25979313].